A compound

Properties:
* Formula: C6H8O7
* Exact mass: 192.0270
* Mol weight: 192.12

Reactions:
* 2-Hydroxy-3-oxopropanoate + Pyruvate <=> this compound (R03277, EC 4.1.2.20)
* D-Glucarate <=> this compound + H2O (R08056, EC 4.2.1.40)

Pathways:
* Ascorbate and aldarate metabolism (map00053)
* Metabolic pathways (map01100)

The compound described above: 2-Dehydro-3-deoxy-D-glucarate
KEGG compound C03921

Cross-references:
* PubChem: 6650
* NIKKAJI: J790.293J
